Organism: Homo sapiens
Source: PanglaoDB, germ layer

Members (1002):
- 2, A1CF, ABCA3, ABCC2, ABCC3, ABCC9, ABCD3, ABCG2, ABCG5, ABCG8, ABHD11, ACADM, ACAT2, ACLY, ACSL1, ACSL5, ACSS2, ACTA2, ADAMTS13, ADAMTS6, ADCYAP1, ADGRF5, ADGRG4, ADH7, ADIPOQ, ADM, AFF3, AFP, AGER, AGR2, AGTR1, AHDC1, AHR, AKAP5, AKR1B10, AKR1C1, AKR1C3, ALB, ALCAM, ALDH1A1, ALDH1A3, ALDH6A1, ALDOB, ALOX5, ALPI, ALPL, AMBP, AMY2B, ANG, ANGPT4
- ANGPTL4, ANPEP, ANXA10, ANXA13, ANXA4, ANXA5, APOA1, APOA2, APOA4, APOA5, APOB, APOBEC1, APOBEC2, APOC3, APOH, APOM, APPL2, AQP1, AQP10, AQP11, AQP3, AQP4, AQP5, AQP7, AQP8, AQP9, AR, ARG1, ARHGAP26, ARHGEF28, ART3, ARX, ASAP3, ASCL2, ASGR1, ASIC5, ASL, ASPN, ASS1, ASTN1, ATF5, ATG16L1, ATIC, ATOH1, ATP4B, ATP5MK, ATP7B, AVIL, AXIN2, AZGP1
- BACE2, BAIAP3, BCHE, BCL6, BEST4, BGN, BHLHA15, BHLHE41, BHMT, BMI1, BMP4, BMP5, BNIP3, BPIFA1, C1orf53, C4B, CA1, CACNA1B, CACNA1E, CALCR, CAMK2B, CARM1, CARTPT, CASP6, CASR, CASZ1, CBR1, CCDC17, CCDC181, CCDC39, CCK, CCKBR, CCL2, CCL20, CCL25, CCN1, CCN2, CD109, CD1A, CD1D, CD2, CD24, CD27, CD28, CD36, CD38, CD4, CD40, CD5, CD55
- CD69, CD8A, CD99, CDC42EP5, CDH1, CDH16, CDH17, CDH19, CDHR2, CDO1, CDON, CDX1, CDX2, CEACAM1, CEBPA, CEL, CELA1, CELA2A, CELA3A, CELA3B, CELF6, CFB, CFD, CFTR, CHGA, CHGB, CHIA, CHN2, CHRM3, CHRNA3, CIDEA, CIMAP1B, CLCA1, CLDN1, CLDN10, CLDN15, CLDN18, CLDN4, CLIC5, CLPS, CMTM8, COL12A1, COL18A1, COL1A1, COL1A2, COL20A1, COL22A1, COL3A1, COL4A1, COL4A3
- COL4A4, COL6A1, COL6A2, COL6A3, COLEC11, CORIN, COX6A2, CP, CPA1, CPA2, CPB1, CPE, CPS1, CREB3L1, CREB3L3, CRH, CRLF1, CRP, CRYBA2, CSF2, CTNNB1, CTNND1, CTRB1, CTRB2, CTRC, CTSD, CTSE, CTSH, CXCL1, CXCL14, CXCL16, CXCL17, CXCL2, CXCL6, CXCR2, CXCR4, CYB561, CYBA, CYBRD1, CYGB, CYP1A1, CYP1A2, CYP27B1, CYP2A6, CYP2A7, CYP2B6, CYP2C19, CYP2C8, CYP2C9, CYP2D6
- CYP2E1, CYP2S1, CYP3A4, CYP3A7, CYP4B1, CYP7A1, CYTH3, DAB1, DCDC2, DCLK1, DCN, DDX3Y, DEFA1B, DEFA3, DEFA5, DEFA6, DEFB1, DEGS2, DEPP1, DES, DGAT1, DGAT2, DHRS3, DIO1, DKK3, DLK1, DLL1, DLL4, DMBT1, DMKN, DPP4, DRC12, DRD3, DUOXA2, DYNLT1, EDARADD, EDN3, EFNA5, EGFL6, EGFL8, EGFR, EGR3, EHF, EID2, ELF3, ELOVL2, EML5, EMP2, ENPP2, ENTPD2
- ENTPD5, EPAS1, EPB41L4B, EPCAM, EPHB2, EPHX2, EPPK1, ERN1, ERO1B, ESPN, ETV1, ETV5, EYA4, EZH1, EZR, F10, FABP1, FABP2, FABP4, FABP5, FABP6, FAHD1, FAM124A, FAM161A, FAM177A1, FAP, FAXDC2, FBP2, FBXO7, FCGBP, FERMT1, FEV, FFAR1, FFAR2, FFAR3, FFAR4, FGA, FGB, FGF1, FGF10, FGFR1, FGFR4, FGG, FGL1, FIGN, FILIP1, FLOT2, FN1, FOSL1, FOSL2
- FOXA1, FOXA2, FOXA3, FOXD3, FOXE1, FOXF1, FOXJ1, FOXM1, FOXP4, FOXQ1, FRZB, FST, FSTL3, FSTL5, FUOM, FXYD2, FXYD5, G0S2, G6PC1, G6PC2, GABRB3, GABRG2, GAL, GALNT12, GAST, GATA4, GC, GCG, GCGR, GCK, GCM2, GCNT2, GDF15, GEM, GFAP, GFI1B, GFRA1, GFRA2, GFRA3, GGT1, GGT6, GGT7, GHR, GHRL, GHRLOS, GHSR, GIP, GJB1, GJB2, GJD2
- GKN1, GKN2, GLP1R, GLP2R, GLS, GLS2, GLUL, GNAT3, GNG13, GOLGA7B, GOLT1A, GP2, GPAT4, GPBAR1, GPC3, GPC5-AS1, GPR119, GPR22, GPRC5A, GPX2, GRAMD2A, GRB14, GRK2, GRP, GSTA1, GSTA2, GSTM3, GUCA2A, GUCA2B, GULP1, HAL, HAMP, HAND2, HDC, HGF, HHEX, HIP1R, HIVEP3, HMGCS1, HMGCS2, HMOX1, HNF1B, HNF4A, HOPX, HOXA5, HOXB4, HOXB5, HPR, HRH2, HSD11B1
- IAPP, ICAM1, IGF2, IGF2BP3, IGFBP3, IGFBP6, IGFBP7, IL13RA1, IL17RB, IL1B, IL25, IL2RA, IL33, IL4R, INHBA, INMT, INS, INSC, INSL5, INTS6, IRAG2, IRF2, IRF6, IRF7, IRX1, IRX2, ISL1, ISX, ITGA4, ITGB4, ITLN1, IYD, JAG1, JPH3, KCNE2, KCNE3, KCNIP3, KCNK16, KCNN2, KCNN4, KCNQ1, KHK, KIF13B, KL, KLF15, KLF3, KLF5, KLF6, KLHL41, KLK1
- KRT10, KRT14, KRT18, KRT19, KRT20, KRT7, KRT8, KRTCAP3, L1CAM, LAMB3, LAMP3, LCN2, LCORL, LCT, LDB2, LEP, LEPR, LGALS2, LGALS4, LGI4, LGR4, LGR5, LIPC, LIX1, LMO3, LMX1A, LOXL4, LPCAT1, LRG1, LRIG1, LRP2, LRP5, LRRC23, LRRC26, LRRTM1, LYPD8, LYZ, MAFA, MAFB, MANF, MAOA, MAP2K4, MAP6, MARCKSL1, MASP2, MC4R, MCC, MEG3, MEIS1, MEP1A
- MET, MEX3B, MFGE8, MFNG, MFSD6, MGP, MIER3, MLN, MMP11, MMP14, MMP28, MMP7, MOGAT2, MPTX1, MPZ, MRPS18C, MS4A8, MSI1, MSMO1, MTF1, MTTP, MUC1, MUC13, MUC17, MUC2, MUC3A, MUC4, MUC5AC, MUC5B, MYB, MYL1, MYL9, MYO1A, NAPSA, NDUFA4L2, NEUROD1, NEUROG3, NFIB, NFIC, NGFR, NKD2, NKX2-1, NKX2-2, NKX6-1, NKX6-2, NLRP6, NMU, NNT, NOD2, NOS2
- NOTCH1, NPC1L1, NPSR1, NPTX2, NPY, NPY1R, NR1H4, NR1I3, NR5A2, NREP, NRN1, NTRK1, NTS, NUCB2, O35622, O55186, O70165, OCIAD1, OLFM4, OLFML2A, OLFML3, ONECUT1, ONECUT2, OPRK1, ORM1, OTC, OTOGL, P00688, P01325, P01326, P04939, P08074, P12791, P13634, P17897, P27784, P2RX7, P33267, P35230, P51670, P58710, PAH, PARVA, PAX4, PAX6, PCK1, PCSK1, PCSK2, PCSK6, PCSK9
- PDGFRA, PDGFRB, PDHA1, PDIA5, PDLIM3, PDPN, PDX1, PDZK1, PDZK1IP1, PEMT, PERP, PFKFB2, PGC, PGLYRP1, PGR, PHGR1, PHLDA1, PHOX2B, PIEZO2, PIGR, PIK3CA, PIR, PIRT, PLA2G10, PLA2G1B, PLA2G2A, PLCB2, PLCE1, PLEKHA5, PLIN1, PLIN2, PLIN3, PLSCR1, PMEPA1, PNLIP, PNLIPRP1, PNLIPRP2, PNPLA3, PODXL, PON3, POU2F3, POU3F1, POU3F4, PPARA, PPARG, PPBP, PPP1R14C, PPP1R14D, PPP2R5B, PPY
- PPY2P, PRAP1, PRG4, PRKCZ, PRLR, PROM1, PROX1, PRR15L, PRRG2, PRRG4, PRSS1, PRSS2, PRSS3, PSCA, PTCH1, PTF1A, PTGER3, PTGER4, PTGFR, PTGR1, PTGS1, PTH, PTPRC, PXDC1, PXK, PYY, Q00896, Q32M21, Q3L180, Q3US17, Q45VN2, Q4KL71, Q5G865, Q5G866, Q60854, Q64016, Q8C1N8, Q8C1P2, Q8C1T8, Q8CJ26, Q8VCT4, Q920G3, Q99N10, Q9CQK8, Q9D0T7, Q9QUK9, Q9WU67, Q9WVL7, RAB3A, RAB3D
- RAC2, RADIL, RAP1A, RARRES2, RBP1, RBP2, RBP4, RBPJL, RCAN1, REG1A, REG1B, REG3A, REG3G, REG4, RELB, RELN, REP15, RESP18, RET, RETNLB, RFX6, RGMB, RGS16, RGS2, RGS3, RGS4, RGS5, RHOB, RIMBP2, RIMS1, RIPK2, RNASE1, RND3, RNF186, RPL23A, RPP25L, RTKN2, RUNX3, S100A10, S100A6, S100B, S100G, SAA4, SAMD5, SAT2, SCD, SCGB1A1, SCGB2A1, SCGB3A1, SCGB3A2
- SCGN, SCN3A, SCN7A, SCNN1A, SCNN1B, SCNN1G, SCT, SCTR, SDC1, SDC2, SDSL, SEC14L3, SEC16B, SEMA3B, SEMA3E, SEMA7A, SERPINA1, SERPINA3, SERPINA5, SERPINA6, SERPING1, SERPINH1, SERTM1, SFRP2, SFRP5, SFTA2, SFTPA1, SFTPB, SFTPC, SFTPD, SH3GL2, SHH, SI, SIX2, SIX3, SLAMF1, SLBP, SLC10A1, SLC10A2, SLC10A4, SLC11A2, SLC12A2, SLC12A6, SLC15A1, SLC16A11, SLC18A1, SLC18A2, SLC18A3, SLC23A1, SLC26A2
- SLC26A3, SLC26A7, SLC28A1, SLC28A2, SLC2A2, SLC2A4, SLC2A5, SLC30A10, SLC30A8, SLC34A2, SLC35F1, SLC38A5, SLC39A5, SLC3A1, SLC40A1, SLC4A2, SLC51A, SLC51B, SLC52A1, SLC5A1, SLC5A7, SLC6A16, SLC6A4, SLC7A14, SLC7A9, SLC8A1, SLC9A8, SLITRK2, SLITRK6, SLPI, SMAD5, SMAD9, SMARCA1, SMIM24, SMOC2, SNX21, SOAT1, SOX10, SOX8, SOX9, SPARC, SPDEF, SPIB, SPINK1, SPINK4, SPON2, SPP1, SPTBN1, SPTSSB, SST
- SSTR2, STXBP5, SUCNR1, SULT1A1, SULT1C2, SYCN, SYP, SYT13, SYT2, TAC1, TACSTD2, TAFA1, TAFA5, TAGAP, TAGLN, TAS1R2, TAS1R3, TAT, TERT, TFF1, TFF2, TFF3, TFR2, TG, TGFB1, TGFBR3, THSD4, THSD7A, THY1, TIMP1, TIMP3, TKFC, TLR5, TLR9, TLX2, TM4SF20, TM4SF4, TM4SF5, TM6SF2, TM7SF2, TMC4, TMEM207, TMEM212, TMEM45B, TMEM97, TMPRSS2, TNF, TNFAIP2, TNFAIP6, TNFRSF19
- TOX, TP53INP2, TPH1, TPM2, TPO, TPSG1, TREH, TRPA1, TRPM5, TRPM6, TSHR, TSHZ1, TSLP, TSPAN8, TTBK2, TTC36, TTC7A, TTF1, TTR, TUB, TUBB, TUBB4A, TUBB4B, TULP4, UBD, UCP2, UGT1A1, UGT2B17, UNC5B, VCL, VDR, VEGFA, VEZT, VGLL3, VIL1, VIP, VNN1, VSTM2L, VTCN1, VTN, VWA5B2, WFDC2, WNT3, WNT9B, WT1, WTAP, XYLB, YAP1, ZDHHC2, ZG16
- ZHX2, ZNF503

Category: Endoderm